ST6Gal, Sialyltransferase (Drosophila melanogaster)
===================================================

Lipid-related gene in the LIPID MAPS Proteome Database (LMP008847). Gene ID 37950. UniProt Q9W121, Q9GU23.

Synonyms: CG4871; D.SialT; D.SiaT; Dmel\CG4871; DmPST; DmSialT; dSiaT; DSiaT; SialT
Map Location: 60D14-60D14
GO function: beta-galactoside alpha-2,6-sialyltransferase activity (IEA); sialyltransferase activity (IDA)
GO process: neuromuscular junction development (IMP); oligosaccharide metabolic process (IDA); protein glycosylation (IEA); sialylation (IDA)
GO component: extracellular region (IDA); Golgi apparatus (IDA)
Domains: Glycosyl transferase, family 29